Hemoglobin glutamer (bovine)
KEGG drug group DG00182

Members
D04422  Hemoglobin glutamer-200 (bovine) (USAN)
D04423  Hemoglobin glutamer-250 (bovine) (USAN)

Comment
ATC code: B05AA10
